A drug

Properties
  Formula: C21H35N8O6P. C4H6O4
  Exact mass: 644.2683
  Mol weight: 644.61

Efficacy
  Antineoplastic (veterinary)

Name of this drug: Rabacfosadine succinate (USAN)
KEGG drug D10724

Comment
  Chemical structure group: DG01862

Cross-references
  CAS: 1431856-99-3
  PubChem: 254741685
